Cfap44 (MGI:MGI:1277238)
GO-CAM causal activity model. Organism: Mus musculus.

Annotated activities:
- Cfap44 acts causally upstream of or within microtubule cytoskeleton organization [sequence orthology: GO_REF:0000008]
- Cfap44 acts causally upstream of or within flagellated sperm motility (occurs in sperm) [mutant phenotype: PMID 29522859]
- Cfap44 acts causally upstream of or within flagellated sperm motility (occurs in flagellated sperm cell) [mutant phenotype: PMID 29449551]
- Cfap44 acts causally upstream of or within sperm axoneme assembly (occurs in sperm) [mutant phenotype: PMID 29522859]
- Cfap44 has peptidase activity [sequence orthology: GO_REF:0000008]
Other statements:
- Cfap44 has no recorded location [no data found: GO_REF:0000015]